# Benzgalantamine (USAN/INN)
KEGG drug D12930

Properties
Formula: C24H25NO4
Exact mass: 391.1784
Mol weight: 391.46

Efficacy
Dementia therapeutic agent, Acetylcholinesterase inhibitor

Targets
ACHE

Pathways of the targets
Glycerophospholipid metabolism (hsa00564)
Cholinergic synapse (hsa04725)

Class
Neuropsychiatric agent
DG01595  Cholinesterase inhibitor
DG01593  Acetylcholinesterase inhibitor
DG01968  Antidementia agent

Classification
Anatomical Therapeutic Chemical (ATC) classification > N NERVOUS SYSTEM > N06 PSYCHOANALEPTICS > N06D ANTI-DEMENTIA DRUGS > N06DA Anticholinesterases > N06DA06 Benzgalantamine
Drug groups > Neuropsychiatric agent > DG01595  Cholinesterase inhibitor > DG01593  Acetylcholinesterase inhibitor > DG03314  Benzgalantamine
Drug groups > Neuropsychiatric agent > DG01968  Antidementia agent > DG03314  Benzgalantamine
Target-based classification of drugs > Enzymes > Hydrolases (EC3) > Carboxylic-ester hydrolases > ACHE

Comment
Treatment of Alzheimer's disease and memory/ cognitive impairment
Active form of prodrug: Galantamine
ATC code: N06DA06
Chemical structure group: DG03314
Product (DG03314): D12931<US>

Cross-references
CAS: 224169-27-1
PubChem: 497621343
